ANTU
KEGG compound C19136
Also called: alpha-Naphthylthiourea

[Properties]
  Formula: C11H10N2S
  Exact mass: 202.0565
  Mol weight: 202.28

[Classification]
  Pesticides > Obsolete pesticides > Rodenticides > Others

[Cross-references]
  CAS: 86-88-4
  PubChem: 124489808
